Human-GEM: Fatty acid biosynthesis (unsaturated)
Organism: Homo sapiens
32 reactions and 14 genes.

- H+ + malonyl-CoA + oleoyl-CoA => 3-oxo-11-cis-eicosenoyl-CoA + CO2 + CoA in the cytosol. very-long-chain 3-oxoacyl-CoA synthase (oleoyl-CoA) (EC 2.3.1.199), encoded by ELOVL5 or ELOVL1 or ELOVL4 or ELOVL3 or ELOVL7 or ELOVL6 or ELOVL2. PMID 10970790.
- 3-oxo-11-cis-eicosenoyl-CoA + H+ + NADPH => 3(S)-hydroxy-11-cis-eicosenoyl-CoA + NADP+ in the cytosol. hydroxysteroid 17-beta dehydrogenase (3-oxo-11-cis-eicosenoyl-CoA) (EC 1.1.1.330), encoded by HSD17B12. PMID 10970790.
- 3(S)-hydroxy-11-cis-eicosenoyl-CoA => H2O + trans,cis-2,11-eicosadienoyl-CoA in the cytosol. very-long-chain (3R)-3-hydroxyacyl-CoA dehydratase (3(S)-hydroxy-11-cis-eicosenoyl-CoA) (EC 4.2.1.134), encoded by HACD3 or HACD1 or HACD4 or HACD2. PMID 10970790.
- H+ + NADPH + trans,cis-2,11-eicosadienoyl-CoA => (11Z)-eicosenoyl-CoA + NADP+ in the cytosol. very-long-chain enoyl-CoA reductase (trans,cis-2,11-eicosadienoyl-CoA) (EC 1.3.1.93), encoded by TECR or TECRL. PMID 10970790.
- (11Z)-eicosenoyl-CoA + H+ + malonyl-CoA => 3-oxo-13cis-docosenoyl-CoA + CO2 + CoA in the cytosol. very-long-chain 3-oxoacyl-CoA synthase ((11Z)-eicosenoyl-CoA) (EC 2.3.1.199), encoded by ELOVL5 or ELOVL1 or ELOVL4 or ELOVL3 or ELOVL7 or ELOVL6 or ELOVL2. PMID 10970790.
- 3-oxo-13cis-docosenoyl-CoA + H+ + NADPH => 3(S)-hydroxy-13-cis-docosenoyl-CoA + NADP+ in the cytosol. hydroxysteroid 17-beta dehydrogenase (3-oxo-13cis-docosenoyl-CoA) (EC 1.1.1.330), encoded by HSD17B12. PMID 10970790.
- 3(S)-hydroxy-13-cis-docosenoyl-CoA => H2O + trans,cis-2,13-docosadienoyl-CoA in the cytosol. very-long-chain (3R)-3-hydroxyacyl-CoA dehydratase (3(S)-hydroxy-13-cis-docosenoyl-CoA) (EC 4.2.1.134), encoded by HACD3 or HACD1 or HACD4 or HACD2. PMID 10970790.
- H+ + NADPH + trans,cis-2,13-docosadienoyl-CoA => (13Z)-docosenoyl-CoA + NADP+ in the cytosol. very-long-chain enoyl-CoA reductase (trans,cis-2,13-docosadienoyl-CoA) (EC 1.3.1.93), encoded by TECR or TECRL. PMID 10970790.
- (13Z)-docosenoyl-CoA + H+ + malonyl-CoA => 3-oxo-cis-15-tetracosaenoyl-CoA + CO2 + CoA in the cytosol. very-long-chain 3-oxoacyl-CoA synthase ((13Z)-docosenoyl-CoA) (EC 2.3.1.199), encoded by ELOVL5 or ELOVL1 or ELOVL4 or ELOVL3 or ELOVL7 or ELOVL6 or ELOVL2. PMID 10970790.
- 3-oxo-cis-15-tetracosaenoyl-CoA + H+ + NADPH => 3(S)-hydroxy-cis-15-tetracosaenoyl-CoA + NADP+ in the cytosol. hydroxysteroid 17-beta dehydrogenase (3-oxo-cis-15-tetracosaenoyl-CoA) (EC 1.1.1.330), encoded by HSD17B12. PMID 10970790.
- 3(S)-hydroxy-cis-15-tetracosaenoyl-CoA => H2O + trans,cis-2,15-tetracosadienoyl-CoA in the cytosol. very-long-chain (3R)-3-hydroxyacyl-CoA dehydratase (3(S)-hydroxy-cis-15-tetracosaenoyl-CoA) (EC 4.2.1.134), encoded by HACD3 or HACD1 or HACD4 or HACD2. PMID 10970790.
- H+ + NADPH + trans,cis-2,15-tetracosadienoyl-CoA => (15Z)-tetracosenoyl-CoA + NADP+ in the cytosol. very-long-chain enoyl-CoA reductase (trans,cis-2,15-tetracosadienoyl-CoA) (EC 1.3.1.93), encoded by TECR or TECRL. PMID 10970790.
- (15Z)-tetracosenoyl-CoA + H+ + malonyl-CoA => 3-oxo-hexacosenoyl-CoA + CO2 + CoA in the cytosol. very-long-chain 3-oxoacyl-CoA synthase ((15Z)-tetracosenoyl-CoA) (EC 2.3.1.199), encoded by ELOVL5 or ELOVL1 or ELOVL4 or ELOVL3 or ELOVL7 or ELOVL6 or ELOVL2. PMID 10970790.
- 3-oxo-hexacosenoyl-CoA + H+ + NADPH => 3(S)-hydroxy-hexacosenoyl-CoA + NADP+ in the cytosol. hydroxysteroid 17-beta dehydrogenase (3-oxo-hexacosenoyl-CoA) (EC 1.1.1.330), encoded by HSD17B12. PMID 10970790.
- 3(S)-hydroxy-hexacosenoyl-CoA => H2O + trans,cis-2,17-hexacosadienoyl-CoA in the cytosol. very-long-chain (3R)-3-hydroxyacyl-CoA dehydratase (3(S)-hydroxy-hexacosenoyl-CoA) (EC 4.2.1.134), encoded by HACD3 or HACD1 or HACD4 or HACD2. PMID 10970790.
- H+ + NADPH + trans,cis-2,17-hexacosadienoyl-CoA => hexacosenoyl-CoA + NADP+ in the cytosol. very-long-chain enoyl-CoA reductase (trans,cis-2,17-hexacosadienoyl-CoA) (EC 1.3.1.93), encoded by TECR or TECRL. PMID 10970790.
- cis-vaccenoyl-CoA + H+ + malonyl-CoA => 3-oxo-13-cis-eicosenoyl-CoA + CO2 + CoA in the cytosol. very-long-chain 3-oxoacyl-CoA synthase (cis-vaccenoyl-CoA) (EC 2.3.1.199), encoded by ELOVL5 or ELOVL1 or ELOVL4 or ELOVL3 or ELOVL7 or ELOVL6 or ELOVL2. PMID 10970790.
- 3-oxo-13-cis-eicosenoyl-CoA + H+ + NADPH => 3(S)-hydroxy-13-cis-eicosenoyl-CoA + NADP+ in the cytosol. hydroxysteroid 17-beta dehydrogenase (3-oxo-13-cis-eicosenoyl-CoA) (EC 1.1.1.330), encoded by HSD17B12. PMID 10970790.
- 3(S)-hydroxy-13-cis-eicosenoyl-CoA => H2O + trans,cis-2,13-eicosadienoyl-CoA in the cytosol. very-long-chain (3R)-3-hydroxyacyl-CoA dehydratase (3(S)-hydroxy-13-cis-eicosenoyl-CoA) (EC 4.2.1.134), encoded by HACD3 or HACD1 or HACD4 or HACD2. PMID 10970790.
- H+ + NADPH + trans,cis-2,13-eicosadienoyl-CoA => (13Z)-eicosenoyl-CoA + NADP+ in the cytosol. very-long-chain enoyl-CoA reductase (trans,cis-2,13-eicosadienoyl-CoA) (EC 1.3.1.93), encoded by TECR or TECRL. PMID 10970790.
- (7Z)-octadecenoyl-CoA + H+ + malonyl-CoA => 3-oxo-9-cis-eicosenoyl-CoA + CO2 + CoA in the cytosol. very-long-chain 3-oxoacyl-CoA synthase ((7Z)-octadecenoyl-CoA) (EC 2.3.1.199), encoded by ELOVL5 or ELOVL1 or ELOVL4 or ELOVL3 or ELOVL7 or ELOVL6 or ELOVL2. PMID 10970790.
- 3-oxo-9-cis-eicosenoyl-CoA + H+ + NADPH => 3(S)-hydroxy-9-cis-eicosenoyl-CoA + NADP+ in the cytosol. hydroxysteroid 17-beta dehydrogenase (3-oxo-9-cis-eicosenoyl-CoA) (EC 1.1.1.330), encoded by HSD17B12. PMID 10970790.
- 3(S)-hydroxy-9-cis-eicosenoyl-CoA => H2O + trans,cis-2,9-eicosadienoyl-CoA in the cytosol. very-long-chain (3R)-3-hydroxyacyl-CoA dehydratase (3(S)-hydroxy-9-cis-eicosenoyl-CoA) (EC 4.2.1.134), encoded by HACD3 or HACD1 or HACD4 or HACD2. PMID 10970790.
- H+ + NADPH + trans,cis-2,9-eicosadienoyl-CoA => 9-eicosenoyl-CoA + NADP+ in the cytosol. very-long-chain enoyl-CoA reductase (trans,cis-2,9-eicosadienoyl-CoA) (EC 1.3.1.93), encoded by TECR or TECRL. PMID 10970790.
- 9-eicosenoyl-CoA + H+ + malonyl-CoA => 3-oxo-11cis-docosenoyl-CoA + CO2 + CoA in the cytosol. very-long-chain 3-oxoacyl-CoA synthase (9-eicosenoyl-CoA) (EC 2.3.1.199), encoded by ELOVL5 or ELOVL1 or ELOVL4 or ELOVL3 or ELOVL7 or ELOVL6 or ELOVL2. PMID 10970790.
- 3-oxo-11cis-docosenoyl-CoA + H+ + NADPH => 3(S)-hydroxy-11-cis-docosenoyl-CoA + NADP+ in the cytosol. hydroxysteroid 17-beta dehydrogenase (3-oxo-11cis-docosenoyl-CoA) (EC 1.1.1.330), encoded by HSD17B12. PMID 10970790.
- 3(S)-hydroxy-11-cis-docosenoyl-CoA => H2O + trans,cis-2,11-docosadienoyl-CoA in the cytosol. very-long-chain (3R)-3-hydroxyacyl-CoA dehydratase (3(S)-hydroxy-11-cis-docosenoyl-CoA) (EC 4.2.1.134), encoded by HACD3 or HACD1 or HACD4 or HACD2. PMID 10970790.
- H+ + NADPH + trans,cis-2,11-docosadienoyl-CoA => (11Z)-docosenoyl-CoA + NADP+ in the cytosol. very-long-chain enoyl-CoA reductase (trans,cis-2,11-docosadienoyl-CoA) (EC 1.3.1.93), encoded by TECR or TECRL. PMID 10970790.
- (6Z,9Z)-octadecadienoyl-CoA + H+ + malonyl-CoA => 3-oxo-eicosadienoyl-CoA + CO2 + CoA in the cytosol. very-long-chain 3-oxoacyl-CoA synthase ((6Z,9Z)-octadecadienoyl-CoA) (EC 2.3.1.199), encoded by ELOVL5 or ELOVL1 or ELOVL4 or ELOVL3 or ELOVL7 or ELOVL6 or ELOVL2. PMID 10970790.
- 3-oxo-eicosadienoyl-CoA + H+ + NADPH => 3(S)-hydroxy-3-oxo-eicosadienoyl-CoA + NADP+ in the cytosol. hydroxysteroid 17-beta dehydrogenase (3-oxo-eicosadienoyl-CoA) (EC 1.1.1.330), encoded by HSD17B12. PMID 10970790.
- 3(S)-hydroxy-3-oxo-eicosadienoyl-CoA => H2O + trans,cis-2,8,11-eicosatrienoyl-CoA in the cytosol. very-long-chain (3R)-3-hydroxyacyl-CoA dehydratase (3(S)-hydroxy-3-oxo-eicosadienoyl-CoA) (EC 4.2.1.134), encoded by HACD3 or HACD1 or HACD4 or HACD2. PMID 10970790.
- H+ + NADPH + trans,cis-2,8,11-eicosatrienoyl-CoA => (8Z,11Z)-eicosadienoyl-CoA + NADP+ in the cytosol. very-long-chain enoyl-CoA reductase (trans,cis-2,8,11-eicosatrienoyl-CoA) (EC 1.3.1.93), encoded by TECR or TECRL. PMID 10970790.